Organism: Burkholderia vietnamiensis (strain G4 / LMG 22486) (Burkholderia cepacia (strain R1808))

Sub-pathway: CMP-3-deoxy-D-manno-octulosonate from 3-deoxy-D-manno-octulosonate and CTP
Step 1 of 1: 3-deoxy-manno-octulosonate cytidylyltransferase, gene kdsB (Bcep1808_2640), UniProt A4JH79, EC 2.7.7.38
  3-deoxy-alpha-D-manno-oct-2-ulosonate + CTP = CMP-3-deoxy-beta-D-manno-octulosonate + diphosphate [RHEA:23448]
  Location: Cytoplasm
  Evidence for the pathway: by sequence model

Pathway: CMP-3-deoxy-D-manno-octulosonate biosynthesis (nucleotide-sugar biosynthesis) in Burkholderia vietnamiensis (strain G4 / LMG 22486) (Burkholderia cepacia (strain R1808)).
